N-acetylglutamic acid
Homo sapiens, Comparative Toxicogenomics Database, MeSH C016195

Effects on cell and tissue processes:
- [bisphenol AF affects amino acid metabolic process] which results in increased abundance of N-acetylglutamic acid, in Hep G2 Cells (PMID 37094511)
- [[Plasticizers co-treated with Cosmetics co-treated with Flame Retardants co-treated with perfluorooctanoic acid co-treated with Phytoestrogens] affects glutamate metabolic process] which affects the abundance of N-acetylglutamic acid, in MCF-7 Cells (PMID 33325755)
- [[Polystyrenes results in increased abundance of Microplastics] which affects metabolic process] which results in decreased abundance of N-acetylglutamic acid, in Liver, Epithelial Cells, Cell Line, Transformed (PMID 38065500)
